# muscarinic toxin 2
Type: peptide

Targets:
1. M1 receptor [CHRM1] (antagonist; pKi 6.4; human; PMID 12512959)
2. M4 receptor [CHRM4] (antagonist; pKi 5.9; human; PMID 12512959)